Phospholipid metabolism in Helicobacter hepaticus (strain ATCC 51449 / 3B1)

Class: Lipid metabolism

Member: Phosphate acyltransferase, gene plsX (HH_0680), UniProt Q7VIC6, EC 2.3.1.274
  a fatty acyl-[ACP] + phosphate = an acyl phosphate + holo-[ACP] [RHEA:42292]
  Location: Cytoplasm
  Evidence for the pathway: by sequence model
Member: Glycerol-3-phosphate acyltransferase, gene plsY (HH_0923), UniProt Q7VHP1, EC 2.3.1.275
  an acyl phosphate + sn-glycerol 3-phosphate = a 1-acyl-sn-glycero-3-phosphate + phosphate [RHEA:34075]
  Location: Cell inner membrane; Multi-pass membrane protein
  Function: Catalyzes the transfer of an acyl group from acyl-phosphate (acyl-PO(4)) to glycerol-3-phosphate (G3P) to form lysophosphatidic acid (LPA). This enzyme utilizes acyl-phosphate as fatty acyl donor, but not acyl-CoA or acyl-ACP.
  Evidence for the pathway: by sequence model
